cssR regulon
Bacillus subtilis 168, SubtiWiki

two-component response regulator (OmpR family)

Regulator gene: folding stress-sensitive two-component response regulator
Function: control of cellular responses to protein secretion stress
Locus: BSU_33010
References: PMID 22092710

Activated targets (5):
Operon cssR-cssS
  - cssR (BSU_33010), two-component response regulator (OmpR family)
  - cssS (BSU_33020), two-component sensor kinase
- htrB (BSU_33000), serine protease
- htrA (BSU_12900), serine protease Do
- yirB (BSU_33029), anti-adaptor protein
